MNXR122343: RXN-8499.c

Reaction: 9,10-epoxy-10,12Z-octadecadienoate (MNXM10463) + H2O (WATER) = (9S)-hydroperoxy-(10E,12Z)-octadecadienoate (MNXM1105885)
Mass and charge balanced.
Compounds:
- 9,10-epoxy-10,12Z-octadecadienoate (MNXM10463; metacycM:CPD-8681), C18H29O3, charge -1, SMILES CCCCC/C=C\C=C1/OC1CCCCCCCC(=O)[O-]
- H2O (WATER; mnx:WATER), H2O, charge 0, SMILES [H]O[H]
- (9S)-hydroperoxy-(10E,12Z)-octadecadienoate (MNXM1105885; chebi:60955), C18H31O4, charge -1, SMILES CCCCC/C=C\C=C\[C@H](CCCCCCCC(=O)[O-])OO
EC numbers: 4.2.1.92 (hydroperoxide dehydratase)

The same reaction in each source database:
- MetaCyc RXN-8499: (9S)-HPODE => 9,10-epoxy-10,12Z-octadecadienoate + H2O
- ModelSEED rxn24961 (RXN-8499.c): 9(S)-HPOD = H2O + 9,10-EOD
